Organism: not recorded

Reactions catalysed
Selenomethionine + Adenosine triphosphate + tRNA(Met) => Selenomethionyl-tRNA(Met) + Adenosine monophosphate + Pyrophosphate
L-Methionine + Adenosine triphosphate + tRNA(Met) => L-Methionyl-tRNA(Met) + Adenosine monophosphate + Pyrophosphate

Enzyme or complex: Methionine--tRNA ligase, cytoplasmic (Methionyl-tRNA synthetase, Mars, UniProt D3Z941)